phloretin isonicotinyl hydrazone
Rattus norvegicus, Comparative Toxicogenomics Database, MeSH C000603415

Effects on cell and tissue processes:
- phloretin isonicotinyl hydrazone results in decreased lipid oxidation, in Mitochondria, Liver (PMID 24613711)
- [phloretin isonicotinyl hydrazone results in decreased lipid oxidation] which results in decreased abundance of Thiobarbituric Acid Reactive Substances, in Mitochondria, Liver (PMID 24613711)
